# Salinomycin (INN)
KEGG drug D08502
Also called: Procoxacin (TN)

Properties
- Formula: C42H70O11
- Exact mass: 750.4918
- Mol weight: 751.00
- Type: PK
- Source: Streptomyces albus
- Sequence: 0 Mad  1 Ete  2 Mad  3 Mte  4 Man  5 Mad  6 Man  7 Mte  8 Mtk 9 Etn  10 Mtk  11 Mtk  12 Mte  13 Mad  14 Etn

Efficacy
- Antiprotozoal, Coccidiostat

Comment
- Ionophore
- Same as: C15690

Cross-references
- CAS: 53003-10-4
- PubChem: 96025187
- ChEBI: 80025
- LigandBox: D08502
- NIKKAJI: J3.516E
